RHEA:53932: prostaglandin I2 + reduced [NADPH--hemoprotein reductase] + O2 = 19-hydroxy-prostaglandin I2 + oxidized [NADPH--hemoprotein reductase] + H2O + H(+)

Participants:
- prostaglandin I2 [prostaglandin I2(1−)]: CHEBI:57403; formula C20H31O5, charge -1; SMILES CCCCC[C@H](O)/C=C/[C@@H]1[C@H]2C/C(=C/CCCC(=O)[O-])O[C@H]2C[C@H]1O
- reduced [NADPH--hemoprotein reductase]: GENERIC:11964; reactive part FMNH2 (CHEBI:57618)
- O2 [dioxygen]: CHEBI:15379; formula O2, charge 0; SMILES O=O
- 19-hydroxy-prostaglandin I2 [19-hydroxyprostaglandin I2(1−)]: CHEBI:137987; formula C20H31O6, charge -1; SMILES CC(O)CCC[C@H](O)/C=C/[C@@H]1[C@H]2C/C(=C/CCCC(=O)[O-])O[C@H]2C[C@H]1O
- oxidized [NADPH--hemoprotein reductase]: GENERIC:11965; reactive part FMN (CHEBI:58210)
- H2O [water]: CHEBI:15377; formula H2O, charge 0; SMILES O
- H(+) [hydron]: CHEBI:15378; formula H, charge 1; SMILES [H+]
Reaction SMILES (left to right): [H][C@]12C[C@@H](O)[C@H](/C=C/[C@@H](O)CCCCC)[C@@]1([H])C/C(=C/CCCC(=O)[O-])O2.CC1=C(C)C=C2C(=C1)NC1=C(NC(=O)NC1=O)N2C[C@H](O)[C@H](O)[C@H](O)COP(=O)([O-])[O-].O=O>>[H][C@]12C[C@@H](O)[C@H](/C=C/[C@@H](O)CCCC(C)O)[C@@]1([H])C/C(=C/CCCC(=O)[O-])O2.CC1=C(C)C=C2C(=C1)/N=C1/C(=O)[N-]C(=O)N=C1N2C[C@H](O)[C@H](O)[C@H](O)COP(=O)([O-])[O-].[H]O[H].[H+]
Status: approved, chemically balanced.

Enzymes curated in Swiss-Prot (1 proteins, 1 organisms):
- Homo sapiens (Human): CYP4F8, Cytochrome P450 4F8 (P98187; physiological direction left-to-right; experimental; PMID:15789615)

Literature: PMID:15789615
